iRM23NL: Genome-scale metabolic model of Rothia mucilaginosa DSM20746 (BioModels MODEL2310240001): C5-Branched dibasic acid metabolism
Organism: Rothia mucilaginosa ATCC 25296
2 reactions and 2 genes.

reaction | equation | compartment | EC | gene rule | PMID
Acetolactate synthase | H+ + 2 Pyruvate -> (S)-2-Acetolactate + CO2 | cytosol | 2.2.1.6 | ilvN [ROTMU0001_RS05850] | -
Acetolactate decarboxylase | (S)-2-Acetolactate + H+ -> R Acetoin + CO2 | cytosol | 4.1.1.5 | budA [ROTMU0001_RS05715] | -

Genes: budA, ilvN